MNXR119546: FAD-dependent 3-benzyl-3,6 -dithio-6-(hydroxymethyl)-diketopiperazine dithiol oxidase

Reaction: 3-benzyl-3,6 -disulfide-6-(hydroxymethyl)-diketopiperazine + H2O2 = 3-benzyl-3,6 -dithio-6-(hydroxymethyl)-diketopiperazine + O2
Mass and charge balanced.
Compounds:
- 3-benzyl-3,6 -disulfide-6-(hydroxymethyl)-diketopiperazine (MNXM147772; metacycM:CPD-17050), C12H12N2O3S2, charge 0, SMILES O=C1N[C@@]2(CC3=CC=CC=C3)SS[C@]1(CO)NC2=O
- H2O2 (MNXM732620; chebi:16240), H2O2, charge 0, SMILES [H]OO[H]
- 3-benzyl-3,6 -dithio-6-(hydroxymethyl)-diketopiperazine (MNXM147773; metacycM:CPD-17049), C12H14N2O3S2, charge 0, SMILES O=C1N[C@@](S)(CC2=CC=CC=C2)C(=O)N[C@@]1(S)CO
- O2 (MNXM735438; chebi:15379), O2, charge 0, SMILES O=O
EC numbers: 1.8.3.2 (thiol oxidase)

The same reaction in each source database:
- MetaCyc RXN-15684 (FAD-dependent 3-benzyl-3,6 -dithio-6-(hydroxymethyl)-diketopiperazine dithiol oxidase): 3-benzyl-3,6 -dithio-6-(hydroxymethyl)-diketopiperazine + dioxygen => 3-benzyl-3,6 -disulfide-6-(hydroxymethyl)-diketopiperazine + hydrogen peroxide
- ModelSEED rxn43576 (FAD-dependent 3-benzyl-3,6 -dithio-6-(hydroxymethyl)-diketopiperazine dithiol oxidase): O2 + 3-benzyl-3,6 -disulfanyl- 6-(hydroxymethyl)-DKP = H2O2 + 3-benzyl-3,6 -disulfide-6-(hydroxymethyl)-DKP
